# KAT7-PGR complex

Organism: Homo sapiens
Source: CORUM
Cell line: in vitro
Purification: two hybrid; gst pull down
Reference: PMID 16645042

KAT7 acts through modification of an ligand-binding domain-controlled structure present in the N-terminus of progesterone receptor B (the longest human PGR isoform) leading to the modulation of coactivator NCOA1 functional coupling with (activation function 3-mediated) transcription.

Subunits (2):
- KAT7 (lysine acetyltransferase 7): Histone acetyltransferase KAT7
- PGR (progesterone receptor): Progesterone receptor

Synonyms: HBO1-PGR complex
Functions: nucleus; positive regulation of DNA-templated transcription; cellular response to progesterone stimulus
Drugs: Using chloramphenicol acetyltransferase (CAT) experiments in CV-1 cells, it was shown that (the non-FDA approved progesterone receptor ligand) promegestone (R5020) increases the activity of the KAT7-PGR complex (PMID: 16645042).
